COL4A3BP, collagen, type IV, alpha 3 (Goodpasture antigen) binding protein (Homo sapiens)

Lipid-related gene in the LIPID MAPS Proteome Database (LMP005071). Gene ID 10087. UniProt Q9Y5P4.

Synonyms: CERT; CERTL; GPBP; STARD11
Map Location: 5q13.3
Summary: This gene encodes a kinase that specifically phosphorylates the N-terminal region of the non-collagenous domain of the alpha 3 chain of type IV collagen, known as the Goodpasture antigen. Goodpasture disease is the result of an autoimmune response directed at this antigen. One isoform of this protein is also involved in ceramide intracellular transport. Three transcript variants encoding different isoforms have been found for this gene. [provided by RefSeq, Jul 2008]
Function: Shelters ceramides and diacylglycerol lipids inside its START domain and mediates the intracellular trafficking of ceramides and diacylglycerol lipids in a non-vesicular manner. {ECO
Ptm: Phosphorylation on Ser-132 decreases the affinity toward phosphatidylinositol 4-phosphate at Golgi membranes and reduces ceramide transfer activity. Inactivated by hyperphosphorylation of serine residues by CSNK1G2/CK1 that triggers dissociation from the Golgi complex, thus down-regulating ER-to-Golgi transport of ceramide and sphingomyelin synthesis. {ECO
Similarity: Contains 1 PH domain. {ECO
Similarity: Contains 1 START domain. {ECO
Subcellular Location: Cytoplasm. Golgi apparatus. Endoplasmic reticulum. Note=Preferentially localized to the Golgi apparatus.
Subunit: Interacts with COL4A3. Interacts with VAPA and VAPB. Interaction with VAPB is less efficient than with VAPA.
Tissue Specificity: Widely expressed.
Reactome pathways: Metabolism; Metabolism of lipids and lipoproteins; Sphingolipid de novo biosynthesis; Sphingolipid metabolism
GO function: ceramide binding (IDA); ceramide transporter activity (IDA); phosphatidylinositol-4-phosphate binding (IDA); protein kinase activity (TAS)
GO process: cell morphogenesis (IEA); cell proliferation (IEA); ceramide metabolic process (IEA); endoplasmic reticulum organization (IEA); ER to Golgi ceramide transport (IMP); heart morphogenesis (IEA); immune response (NAS); in utero embryonic development (IEA); lipid homeostasis (IEA); mitochondrion morphogenesis (IEA); muscle contraction (IEA); protein phosphorylation (TAS); response to endoplasmic reticulum stress (IEA); signal transduction (IEA); small molecule metabolic process (TAS); sphingolipid biosynthetic process (TAS); sphingolipid metabolic process (TAS)
GO component: cytosol (TAS); endoplasmic reticulum membrane (TAS); Golgi apparatus (IDA); mitochondrion (IEA); nucleus (IDA)
Domains: Pleckstrin homology domain; Pleckstrin homology-like domain; START-like domain; START_lipid-bd_dom